MNXR120296: reaction in the MetaNetX namespace

Reaction: di-trans,octa-cis-undecaprenyl diphosphate (MNXM1364683) + a mature peptidoglycan with D,D cross-links (meso-diaminopimelate containing) (MNXM148805) + H(+) (MNXM1) = a nascent peptidoglycan with D,D cross-links (meso-diaminopimelate containing) (MNXM147993)
Mass and charge balanced.
Compounds:
- di-trans,octa-cis-undecaprenyl diphosphate (MNXM1364683; chebi:58405), C55H89O7P2, charge -3, SMILES CC(C)=CCC/C(C)=C/CC/C(C)=C/CC/C(C)=C\CC/C(C)=C\CC/C(C)=C\CC/C(C)=C\CC/C(C)=C\CC/C(C)=C\CC/C(C)=C\CC/C(C)=C\COP(=O)([O-])OP(=O)([O-])[O-]
- a mature peptidoglycan with D,D cross-links (meso-diaminopimelate containing) (MNXM148805; metacycM:CPD0-2579), C74H111N14O40*3, charge -4, SMILES [*]O[C@@H]1O[C@H](CO)[C@@H](O[C@@H]2O[C@H](CO)[C@@H](O[*])[C@H](O)[C@H]2NC(C)=O)[C@H](O[C@H](C)C(=O)N[C@@H](C)C(=O)N[C@H](CCC(=O)N[C@@H](CCC[C@@H]([NH3+])C(=O)[O-])C(=O)N[C@H](C)C(=O)N[C@H](CCC[C@H](NC(=O)CC[C@@H](NC(=O)[C@H](C)NC(=O)[C@@H](C)O[C@H]2[C@H](O[C@@H]3O[C@H](CO)[C@@H](O[*])[C@H](O)[C@H]3NC(C)=O)C3COC(O3)[C@@H]2NC(C)=O)C(=O)[O-])C(=O)N[C@H](C)C(=O)[O-])C(=O)[O-])C(=O)[O-])[C@H]1NC(C)=O
- H(+) (MNXM1; mnx:PROTON), H, charge 1, SMILES [H+]
- a nascent peptidoglycan with D,D cross-links (meso-diaminopimelate containing) (MNXM147993; metacycM:CPD-17932), C129H201N14O47P2*3, charge -6, SMILES [*]O[C@@H]1O[C@H](CO)[C@@H](O[C@@H]2O[C@H](CO)[C@@H](O[*])[C@H](O)[C@H]2NC(C)=O)[C@H](O[C@H](C)C(=O)N[C@@H](C)C(=O)N[C@H](CCC(=O)N[C@@H](CCC[C@@H]([NH3+])C(=O)[O-])C(=O)N[C@H](C)C(=O)N[C@H](CCC[C@H](NC(=O)CC[C@@H](NC(=O)[C@H](C)NC(=O)[C@@H](C)O[C@@H]2[C@@H](NC(C)=O)[C@@H](OP(=O)([O-])OP(=O)([O-])OC/C=C(/C)CC/C=C(/C)CC/C=C(/C)CC/C=C(/C)CC/C=C(/C)CC/C=C(/C)CC/C=C(/C)CC/C=C(/C)CC/C=C(\C)CC/C=C(\C)CCC=C(C)C)O[C@H](CO)[C@H]2O[C@@H]2O[C@H](CO)[C@@H](O[*])[C@H](O)[C@H]2NC(C)=O)C(=O)[O-])C(=O)N[C@H](C)C(=O)[O-])C(=O)[O-])C(=O)[O-])[C@H]1NC(C)=O

The same reaction in each source database:
- MetaCyc RXN-16689: a nascent peptidoglycan with D,D cross-links (meso-diaminopimelate containing) => a mature peptidoglycan with D,D cross-links (meso-diaminopimelate containing) + di-trans,octa-cis-undecaprenyl diphosphate + H+
